Curated chemical-gene interactions, Comparative Toxicogenomics Database
Organism: Macaca mulatta

Effects on cell and tissue processes:
- the compound promotes the reaction [Dronabinol results in increased associative learning] (PMID 27289270)

Compound: Cannabidiol (MeSH D002185)
